Regulog: PsrA - Psychromonadaceae/Aeromonadales
Species: Psychromonadaceae/Aeromonadales
Database: RegPrecise 3
Biological process: Fatty acid degradation
Effector: Oleate
Regulator family: TetR
Regulator type: Transcription factor
Regulation mode: repressor
Genomes: Moritella sp. PE36 (9 genes); Aeromonas hydrophila subsp. hydrophila ATCC 7966 (7 genes); Aeromonas salmonicida subsp. salmonicida A449 (7 genes)
Most common sites: GTCCAAACATTTGTTTGAAA, TTTCAATCAGCCGTATGAAA, AGTTAAACAGTCGTTTAAAA, TTTAAAATAAGTGTTGAAAT, AATCATACGACTGTTTAAAT, ATTCAAACATATGTTTGAAA

Regulated gene orthologs, most conserved first:
- fadB (Enoyl-CoA hydratase (EC 4.2.1.17) / Delta(3)-cis-delta(2)-trans-enoyl-CoA isomerase (EC 5.3.3.8) / 3-hydroxyacyl-CoA dehydrogenase (EC 1.1.1.35) / 3-hydroxybutyryl-CoA epimerase (EC 5.1.2.3)): 3 of 3 genomes (PE36_15295, AHA_0139, ASA_4250)
- fadA (3-ketoacyl-CoA thiolase (EC 2.3.1.16) @ Acetyl-CoA acetyltransferase (EC 2.3.1.9)): 3 of 3 genomes (PE36_15300, AHA_0138, ASA_4251)
- fadH (2,4-dienoyl-CoA reductase (EC 1.3.1.34)): 3 of 3 genomes (PE36_13067, AHA_3357, ASA_0950)
- fadI (3-ketoacyl-CoA thiolase (EC 2.3.1.16) @ Acetyl-CoA acetyltransferase (EC 2.3.1.9)): 3 of 3 genomes (PE36_17987, AHA_2153, ASA_2146)
- fadJ (Enoyl-CoA hydratase (EC 4.2.1.17) / Delta(3)-cis-delta(2)-trans-enoyl-CoA isomerase (EC 5.3.3.8) / 3-hydroxyacyl-CoA dehydrogenase (EC 1.1.1.35) / 3-hydroxybutyryl-CoA epimerase (EC 5.1.2.3)): 3 of 3 genomes (PE36_17982, AHA_2154, ASA_2145)
- psrA (Predicted transcriptional regulator for fatty acid degradation PsrA, TetR family): 3 of 3 genomes (PE36_04678, AHA_1345, ASA_1317)
- fadE1 (Acyl-CoA dehydrogenase, short-chain specific (EC 1.3.99.2)): 3 of 3 genomes (PE36_04673, AHA_1346, ASA_1318)
- fadD2 (long-chain-fatty-acid--CoA ligase): 1 of 3 genomes (PE36_17450)
